NRAD1 (Homo sapiens): relations recorded in Comparative Toxicogenomics Database

NRAD1 is affected by aldehyde [PMID 25014914]; benzo[a]pyrene [PMID 27901495]; butanal [PMID 26079696]; gold molecular entity [PMID 34973136]; pentanal [PMID 26079696]; propanal [PMID 26079696]; propofol [PMID 35238236]; zoledronic acid [PMID 24714768].